MNXR135089: pyruvate ferredoxin oxidoreductase

Reaction: acetyl-CoA (MNXM1104266) + CO2 (MNXM13) + a reduced ferredoxin [iron-sulfur] cluster (MNXM169) = an oxidized ferredoxin [iron-sulfur] cluster (MNXM178) + pyruvate (MNXM23) + CoA (MNXM727276)
Not balanced or not checked.
Compounds:
- acetyl-CoA (MNXM1104266; chebi:57288), C23H34N7O17P3S, charge -4, SMILES CC(=O)SCCNC(=O)CCNC(=O)[C@H](O)C(C)(C)COP(=O)([O-])OP(=O)([O-])OC[C@H]1O[C@@H](N2C=NC3=C2N=CN=C3N)[C@H](O)[C@@H]1OP(=O)([O-])[O-]
- CO2 (MNXM13; chebi:16526), CO2, charge 0, SMILES O=C=O
- a reduced ferredoxin [iron-sulfur] cluster (MNXM169; metacycM:Reduced-ferredoxins), Fe2S2*8, charge 1, SMILES [*][*][Fe+2]1([*][*])[S-2][Fe+3]([*][*])([*][*])[S-2]1
- an oxidized ferredoxin [iron-sulfur] cluster (MNXM178; metacycM:Oxidized-ferredoxins), Fe2S2*8, charge 2, SMILES [*][*][Fe+3]1([*][*])[S-2][Fe+3]([*][*])([*][*])[S-2]1
- pyruvate (MNXM23; chebi:15361), C3H3O3, charge -1, SMILES CC(=O)C(=O)[O-]
- CoA (MNXM727276; chebi:57287), C21H32N7O16P3S, charge -4, SMILES CC(C)(COP(=O)([O-])OP(=O)([O-])OC[C@H]1O[C@@H](N2C=NC3=C2N=CN=C3N)[C@H](O)[C@@H]1OP(=O)([O-])[O-])[C@@H](O)C(=O)NCCC(=O)NCCS
EC numbers: 1.2.7.1 (pyruvate synthase)

The same reaction in each source database:
- ModelSEED rxn05938 (pyruvate ferredoxin oxidoreductase; R_R01196_c; pyruvate synthase): CO2 + Acetyl-CoA + H+ + Reducedferredoxin = CoA + Pyruvate + Oxidizedferredoxin
- ModelSEED rxn34265 (pyruvate synthase; R_PYRShi; pyruvate ferredoxin oxidoreductase): CoA + Pyruvate + Oxidizedferredoxin = CO2 + Acetyl-CoA + H+ + Reducedferredoxin
